dopamine + acetyl-CoA = N-acetyldopamine + CoA + H(+)
Rhea reaction RHEA:51388

Left side:
- dopamine [dopaminium(1+)]: CHEBI:59905; formula C8H12NO2, charge 1; SMILES [NH3+]CCc1ccc(O)c(O)c1
- acetyl-CoA [acetyl-CoA(4−)]: CHEBI:57288; formula C23H34N7O17P3S, charge -4; SMILES CC(=O)SCCNC(=O)CCNC(=O)[C@H](O)C(C)(C)COP(=O)([O-])OP(=O)([O-])OC[C@H]1O[C@@H](n2cnc3c(N)ncnc32)[C@H](O)[C@@H]1OP(=O)([O-])[O-]
Right side:
- N-acetyldopamine: CHEBI:125678; formula C10H13NO3, charge 0; SMILES CC(=O)NCCc1ccc(O)c(O)c1
- CoA [coenzyme A(4−)]: CHEBI:57287; formula C21H32N7O16P3S, charge -4; SMILES CC(C)(COP(=O)([O-])OP(=O)([O-])OC[C@H]1O[C@@H](n2cnc3c(N)ncnc32)[C@H](O)[C@@H]1OP(=O)([O-])[O-])[C@@H](O)C(=O)NCCC(=O)NCCS
- H(+) [hydron]: CHEBI:15378; formula H, charge 1; SMILES [H+]
Reaction SMILES (left to right): [NH3+]CCC1=CC=C(O)C(O)=C1.CC(=O)SCCNC(=O)CCNC(=O)[C@H](O)C(C)(C)COP(=O)([O-])OP(=O)([O-])OC[C@H]1O[C@@H](N2C=NC3=C2N=CN=C3N)[C@H](O)[C@@H]1OP(=O)([O-])[O-]>>CC(=O)NCCC1=CC(O)=C(O)C=C1.CC(C)(COP(=O)([O-])OP(=O)([O-])OC[C@H]1O[C@@H](N2C=NC3=C2N=CN=C3N)[C@H](O)[C@@H]1OP(=O)([O-])[O-])[C@@H](O)C(=O)NCCC(=O)NCCS.[H+]
Status: approved, chemically balanced.
Gene Ontology function: GO:0004059 aralkylamine N-acetyltransferase activity
Specific form of: a 2-arylethylamine + acetyl-CoA = an N-acetyl-2-arylethylamine + CoA + H(+) (RHEA:20497)

Enzymes curated in Swiss-Prot (2 proteins, 1 organisms):
- Drosophila melanogaster (Fruit fly): speck, Arylalkylamine N-acetyltransferase 1 (Q94521; physiological direction left-to-right; experimental; PMID:7498465, PMID:8901578); AANATL2, Arylalkylamine N-acetyltransferase-like 2 (Q9VMG0; physiological direction left-to-right; experimental; PMID:24444601)

Literature: PMID:24444601, PMID:25406072
